Zur - Moraxellaceae
Moraxellaceae, RegPrecise 3

Biological process: Zinc homeostasis
Effector: Zinc ion, (Zn2+)
Regulator family: FUR
Regulator type: Transcription factor
Regulation mode: repressor
Genomes: Psychrobacter arcticum 273-4 (5 genes); Acinetobacter sp. ADP1 (17 genes); Psychrobacter sp. PRwf-1 (9 genes); Acinetobacter baumannii AB0057 (9 genes)
Most common sites: AAATTGATATATTATAAAATAAT, ATTATGTTATACTATAACATAAT, ATTATGTTATAGTATAACATAAT, TATATGTTACATTATAACATAAC, AATTTGTTATAATATAACACAAG, GTAATGTTATAGTATTACAATTA

Regulated gene orthologs, most conserved first:
- zur (Zinc uptake regulation protein ZUR): 4 of 4 genomes (Psyc_2033, ACIAD0176, PsycPRwf_0184, AB57_0184)
- znuC (Zinc ABC transporter, ATP-binding protein ZnuC): 4 of 4 genomes (Psyc_2034, ACIAD0175, PsycPRwf_0183, AB57_0183)
- znuB (Zinc ABC transporter, inner membrane permease protein ZnuB): 4 of 4 genomes (Psyc_2035, ACIAD0174, PsycPRwf_0182, AB57_0182)
- znuA (Zinc ABC transporter, periplasmic-binding protein ZnuA): 4 of 4 genomes (Psyc_2032, ACIAD0177, PsycPRwf_0185, AB57_0185)
- omr1 (Zinc-regulated outer membrane receptor): 3 of 4 genomes (ACIAD0612, PsycPRwf_2339, AB57_3396)
- yciC (Putative metal chaperone, GTPase of COG0523 family): 2 of 4 genomes (ACIAD1741, AB57_3864)
- omr3 (Ferrichrome-iron receptor): 2 of 4 genomes (ACIAD1003, AB57_0135)
- rpmE2 (LSU ribosomal protein L31p): 2 of 4 genomes (ACIAD0425, AB57_0468)
- Psyc_1790 (Zn-dependent hydrolases, including glyoxylases): 1 of 4 genomes (Psyc_1790)
- folE2 (GTP cyclohydrolase I (EC 3.5.4.16) type 2): 1 of 4 genomes (ACIAD1740)
- can (Carbonic anhydrase, gamma class (EC 4.2.1.1)): 1 of 4 genomes (ACIAD1420)
- ACIAD1419 (Dihydroorotase (EC 3.5.2.3)): 1 of 4 genomes (ACIAD1419)
- tonB (Ferric siderophore transport system, periplasmic binding protein TonB): 1 of 4 genomes (ACIAD0507)
- exbB (MotA/TolQ/ExbB proton channel family protein): 1 of 4 genomes (ACIAD0508)
- exbD (Biopolymer transport protein ExbD/TolR): 1 of 4 genomes (ACIAD0509)
- ACIAD1328 (Zinc metalloprotease (EC 3.4.24.-)): 1 of 4 genomes (ACIAD1328)
- znuA2 (Zinc ABC transporter, periplasmic-binding protein ZnuA): 1 of 4 genomes (PsycPRwf_1910)
- omr2 (Zinc-regulated outer membrane receptor): 1 of 4 genomes (PsycPRwf_2339)
- PsycPRwf_1926 (LSU ribosomal protein L36p): 1 of 4 genomes (PsycPRwf_1926)
